MNXR117688: reaction in the MetaNetX namespace

Reaction: diphosphate + AMP + (1R,3R)-chrysanthemoyl-CoA = ATP + (1R,3R)-chrysanthemate + CoA
Mass and charge balanced.
Compounds:
- diphosphate (MNXM11; chebi:33019), HO7P2, charge -3, SMILES [H]OP(=O)([O-])OP(=O)([O-])[O-]
- AMP (MNXM728294; chebi:456215), C10H12N5O7P, charge -2, SMILES NC1=NC=NC2=C1N=CN2[C@@H]1O[C@H](COP(=O)([O-])[O-])[C@@H](O)[C@H]1O
- (1R,3R)-chrysanthemoyl-CoA (MNXM97357; chebi:143950), C31H46N7O17P3S, charge -4, SMILES CC(C)=C[C@@H]1[C@@H](C(=O)SCCNC(=O)CCNC(=O)[C@H](O)C(C)(C)COP(=O)([O-])OP(=O)([O-])OC[C@H]2O[C@@H](N3C=NC4=C3N=CN=C4N)[C@H](O)[C@@H]2OP(=O)([O-])[O-])C1(C)C
- ATP (MNXM3; chebi:30616), C10H12N5O13P3, charge -4, SMILES NC1=NC=NC2=C1N=CN2[C@@H]1O[C@H](COP(=O)([O-])OP(=O)([O-])OP(=O)([O-])[O-])[C@@H](O)[C@H]1O
- (1R,3R)-chrysanthemate (MNXM726672; chebi:143900), C10H15O2, charge -1, SMILES CC(C)=C[C@@H]1[C@@H](C(=O)[O-])C1(C)C
- CoA (MNXM727276; chebi:57287), C21H32N7O16P3S, charge -4, SMILES CC(C)(COP(=O)([O-])OP(=O)([O-])OC[C@H]1O[C@@H](N2C=NC3=C2N=CN=C3N)[C@H](O)[C@@H]1OP(=O)([O-])[O-])[C@@H](O)C(=O)NCCC(=O)NCCS
EC numbers: 6.2.1

The same reaction in each source database:
- MetaCyc RXN-12676: (R,R)-chrysanthemate + coenzyme A + ATP => (R,R)-chrysanthemoyl CoA + AMP + diphosphate
